Curated chemical-gene interactions, Comparative Toxicogenomics Database
Organism: Cavia porcellus

Effects on cell and tissue processes:
- [[oxalyldiaminopropionic acid co-treated with manganese chloride] affects glutathione metabolic process] which results in decreased abundance of the compound, in Brain (PMID 19778223)
- the compound inhibits the reaction [Sevoflurane results in increased membrane lipid catabolic process], in Microsomes, Liver (PMID 7899258)

Compound: Glutathione (MeSH D005978)
